# Vitiligo
Organism: Homo sapiens
Source: DisGeNet, disease

Members (13):
BACH2, CASP7, CCR6, CD44, CD80, CLNK, FOXP1, IFIH1, IKZF4, MC1R, SH2B3, SLA, TOB2